Automatic matches of the figure's words to Homo sapiens gene names (unchecked): CTSL, NLN, SERPINA3, WARS1, SLC16A1, MCAT, MCPH1, HMGA1, CXCL9, CMPK1, PMVK, GATA3, GNB1, PAFAH1B1, YWHAE, SF3B1, TET2, ASXL1, FDPS

Caption: The putative terpenoid backbone biosynthetic pathway and the DEGs in Atractylodes chinensis response to drought stress. Note: Red letters indicate putative enzymes for the terpenoid backbone biosynthetic pathway. The progression of the colour scale from blue to red represents an increase in the TPM values
Paper: Transcriptomic and physiological analysis of atractylodes chinensis in response to drought stress reveals the putative genes related to sesquiterpenoid biosynthesis. Shanshan Ma, et al. BMC Plant Biol. 2024;24(NA). PMC10845750, F7
Pathway figure: Putative terpenoid backbone biosynthetic pathway and the DEGs in Atractylodes chinensis response to drought stress
